Regulon: mtlR regulon
Species: Bacillus subtilis subsp. subtilis str. 168
Database: Abasy Atlas
Regulator gene: BSU04160, transcriptional regulator, PTS-dependent activator

Activated targets (3):
- mtlA (BSU03981), PTS system mannitol-specific EIICB component: weak evidence
- mtlF (BSU03982), mannitol-specific phosphotransferase enzyme IIA component: weak evidence
- mtlD (BSU03990), mannitol-1-phosphate 5-dehydrogenase: weak evidence
